# inositol-polyphosphate multikinase
EC 2.7.1.151
Class: Transferases > Transferring phosphorus-containing groups > Phosphotransferases with an alcohol group as acceptor
Systematic name: ATP:1D-myo-inositol-1,4,5-trisphosphate 6-phosphotransferase
Also called: IpK2; IP3/IP4 6-/3-kinase; IP3/IP4 dual-specificity 6-/3-kinase; IpmK; ArgRIII; AtIpk2alpha; AtIpk2beta; inositol polyphosphate 6-/3-/5-kinase

Reaction
- 2 ATP + 1D-myo-inositol 1,4,5-trisphosphate = 2 ADP + 1D-myo-inositol 1,3,4,5,6-pentakisphosphate (overall reaction)
- (1a) ATP + 1D-myo-inositol 1,4,5-trisphosphate = ADP + 1D-myo-inositol 1,4,5,6-tetrakisphosphate
- (1b) ATP + 1D-myo-inositol 1,4,5,6-tetrakisphosphate = ADP + 1D-myo-inositol 1,3,4,5,6-pentakisphosphate

Reactions in KEGG
- ATP + 1D-myo-Inositol 1,3,4,5-tetrakisphosphate <=> ADP + 1D-myo-Inositol 1,3,4,5,6-pentakisphosphate (R10953)
- 2 ATP + D-myo-Inositol 1,4,5-trisphosphate <=> 2 ADP + 1D-myo-Inositol 1,3,4,5,6-pentakisphosphate (R10065)
- ATP + D-myo-Inositol 1,4,5-trisphosphate <=> ADP + 1D-myo-Inositol 1,4,5,6-tetrakisphosphate (R05800)
- ATP + 1D-myo-Inositol 1,4,5,6-tetrakisphosphate <=> ADP + 1D-myo-Inositol 1,3,4,5,6-pentakisphosphate (R05801)

Substrates
- ATP; 1D-myo-inositol 1,4,5-trisphosphate; 1D-myo-inositol 1,4,5,6-tetrakisphosphate

Products
- ADP; 1D-myo-inositol 1,3,4,5,6-pentakisphosphate; 1D-myo-inositol 1,4,5,6-tetrakisphosphate

Pathways
- Inositol phosphate metabolism (map00562)
- Metabolic pathways (map01100)

Comment
- This enzyme also phosphorylates Ins(1,4,5)P3 to Ins(1,3,4,5)P4, Ins(1,3,4,5)P4 to Ins(1,3,4,5,6)P5, and Ins(1,3,4,5,6)P4 to Ins(PP)P4, isomer unknown. The enzyme from the plant Arabidopsis thaliana can also phosphorylate Ins(1,3,4,6)P4 and Ins(1,2,3,4,6)P5 at the D-5-position to produce 1,3,4,5,6-pentakisphosphate and inositol hexakisphosphate (InsP6), respectively [3]. Yeast produce InsP6 from Ins(1,4,5)P3 by the actions of this enzyme and EC 2.7.1.158, inositol-pentakisphosphate 2-kinase [4].

Orthologs
- inositol-polyphosphate multikinase (IPMK, IPK2, K00915): human IPMK; budding yeast ARG82; Arabidopsis IPK2a, IPK2BETA

History
- EC 2.7.1.151 created 2002, modified 2006

References
- Saiardi A et al. Synthesis of diphosphoinositol pentakisphosphate by a newly identified family of higher inositol polyphosphate kinases. Curr Biol 9:1323-6 (1999) PMID:10574768
- Odom AR et al. A role for nuclear inositol 1,4,5-trisphosphate kinase in transcriptional control. Science 287:2026-9 (2000) PMID:10720331
- Stevenson-Paulik J et al. Molecular and biochemical characterization of two plant inositol polyphosphate 6-/3-/5-kinases. J Biol Chem 277:42711-8 (2002) PMID:12226109
- Verbsky JW et al. The pathway for the production of inositol hexakisphosphate in human cells. J Biol Chem 280:1911-20 (2005) PMID:15531582
